One subsystem of Salb-GEM, a genome-scale metabolic model of Streptomyces albus J1074: 4 reactions.
The model file names no subsystems; reactions are grouped by the subsystem or pathway that their identifiers have in BiGG, VMH, KEGG or MetaCyc, so a group may be only a fragment of its pathway.

Boundary reactions, cytoplasm, leaves the system: p-Cresol; 5'-deoxyribose; Aminoacetaldehyde; S-Adenosyl-4-methylthio-2-oxobutanoate.

Subsystem: Intracellular demand